MHAMDI_16H_GR1-DYE-SWAPPED/COL-0-RNA_DN
Arabidopsis thaliana, PlantGSEA

Repressed 16h days-The list is restricted to genes that showed significantly consistent responses in two biological repeats of gr1 extracts dye-swapped with Col-0 RNA (Table S2 PubmedID:20488891)

Collection: Literature

Genes (17):
ABCG29, AT1G52720, AT2G38240, AT2G43530, AT2G44230, AT5G19110, AT5G54170, CYP82G1, ftsh10, GSTU6, HPL1, JAZ10, JAZ7, LOX3, MYB95, PGL5, TAT3
